Reduction of melanosome level leads to Reduction fo Pigmentation pattern
Key event relationship 1894, AOP-Wiki
Upstream event: Reduction of melanosome level
Downstream event: Reduction fo Pigmentation pattern

Part of:
- Inhibition of tyrosinase leads to decreased population in fish (AOP 292)